Host immune response regulation in C
Unzipping the defense: a comprehensive review on bZIP transcription factors in Caenorhabditis elegans
. Boopathi Balasubramaniam, et al. Front Cell Infect Microbiol. 2025;15(NA). PMC12521169, F4

Schematic representation of host immune response regulation in C. elegans. The diagram shows how bZIP transcription factors coordinate immune responses to infection in C. elegans upon infection compared to normal conditions. bZIP activation is influenced by multiple signaling cascades, including the p38-MAPK pathway and potentially other parallel or intersecting pathways. Crosstalk between these pathways is context-dependent and remains unclear. The other key questions remain unresolved such as the involvement of specific upstream regulators, how different pathogens modulate bZIP activity, and the nature of context-specific protein-protein interactions

Text mining of the figure suggests these Homo sapiens genes: WNT1, WNT2, WNT2B, WNT3, WNT3A, WNT4, WNT6, WNT7A, WNT7B, WNT8A, WNT8B, WNT9A, WNT9B, WNT10A, WNT10B, WNT11, WNT16, WNT5A, WNT5B, NOTCH1, NOTCH2, NOTCH3, NOTCH4, TGFB1, TGFB2, TGFB3, RORC, MAPK1, MAPK3, MAPK11, MAPK12, MAPK13, MAPK14, MAPK8, MAPK9, MAPK10, TF, RASA1, RGS6, BMPR2
